FAD-dependent urate hydroxylase
EC 1.14.13.113
Class: Oxidoreductases > Acting on paired donors, with incorporation or reduction of molecular oxygen > With NADH or NADPH as one donor, and incorporation of one atom of oxygen into the other donor
Systematic name: urate,NADH:oxygen oxidoreductase (5-hydroxyisourate-forming)
Also called: HpxO enzyme; FAD-dependent urate oxidase; urate hydroxylase

Reaction:
* urate + NADH + H+ + O2 = 5-hydroxyisourate + NAD+ + H2O

Reactions in KEGG:
* Urate + NADH + H+ + Oxygen <=> 5-Hydroxyisourate + NAD+ + H2O (R09514)

Substrates:
* urate; NADH; H+; O2

Products:
* 5-hydroxyisourate; NAD+; H2O

Pathways:
* Purine metabolism (map00230)
* Metabolic pathways (map01100)
* Microbial metabolism in diverse environments (map01120)

Comment:
* A flavoprotein. The reaction is part of the purine catabolic pathway in the bacterium Klebsiella pneumoniae. The enzyme is different from EC 1.7.3.3, factor-independent urate hydroxylase, found in most plants, which produces hydrogen peroxide. The product of the enzyme is a substrate for EC 3.5.2.17, hydroxyisourate hydrolase.

Orthologs:
* FAD-dependent urate hydroxylase (hpxO, K16839)
* FAD-dependent urate hydroxylase (hpyO, K22879)

History:
* EC 1.14.13.113 created 2010

References:
* O'Leary SE et al. Biochemical characterization of the HpxO enzyme from Klebsiella pneumoniae, a novel FAD-dependent urate oxidase. Biochemistry 48:3033-5 (2009) PMID:19260710
